Curated chemical-gene interactions, Comparative Toxicogenomics Database
Organism: Mus musculus

The compound results in increased expression of protein:
- Il1b, Mtor, Tnf (PMID 36799065)

Interactions in context:
- Sirolimus inhibits the reaction [the compound results in increased expression of IL1B protein] (PMID 36799065)
- Sulfamethizole inhibits the reaction [the compound results in increased expression of IL1B protein] (PMID 36799065)
- Sirolimus inhibits the reaction [the compound results in increased expression of MTOR protein] (PMID 36799065)
- Sulfamethizole inhibits the reaction [the compound results in increased expression of MTOR protein] (PMID 36799065)
- Sirolimus inhibits the reaction [the compound results in increased expression of TNF protein] (PMID 36799065)
- Sulfamethizole inhibits the reaction [the compound results in increased expression of TNF protein] (PMID 36799065)

Effects on cell and tissue processes:
- the compound affects cholesterol metabolic process, in Plasma (PMID 36799065)
- [the compound affects cholesterol metabolic process] which results in increased abundance of Cholesterol, in Plasma (PMID 36799065)
- the compound results in increased collagen fibril organization, in Aorta, Thoracic (PMID 36799065)
- Sirolimus inhibits the reaction [the compound results in increased collagen fibril organization], in Aorta, Thoracic (PMID 36799065)
- Sulfamethizole inhibits the reaction [the compound results in increased collagen fibril organization], in Aorta, Thoracic (PMID 36799065)
- the compound affects lipid metabolic process, in Plasma (PMID 36799065)
- [the compound affects lipid metabolic process] which results in increased abundance of Lipids, in Plasma (PMID 36799065)
- the compound affects triglyceride metabolic process, in Plasma (PMID 36799065)
- [the compound affects triglyceride metabolic process] which results in increased abundance of Triglycerides, in Plasma (PMID 36799065)
- Sulfamethizole promotes the reaction [[the compound affects triglyceride metabolic process] which results in increased abundance of Triglycerides], in Plasma (PMID 36799065)

Compound: Poloxalene (MeSH D011060)
